Relations of Homo sapiens PPP1R9A in Comparative Toxicogenomics Database, through Pathway Commons
Gene-to-gene relations here were derived automatically, often by joining two papers through a shared chemical. They need not mean that one gene acts on the other.

PPP1R9A controls consumption of phenyl acetate [PMID 20839225].
PPP1R9A has its expression controlled by NOG [PMID 27188386]; TGFB1 [PMID 30165855].
PPP1R9A is affected by 17beta-estradiol [PMID 30165855]; Acetylglucosamine [PMID 18047607]; Aflatoxin B2 alpha [PMID 30157460]; Arsenic Trioxide [PMID 26705709]; Selenium [PMID 19244175]; Vitamin E [PMID 19244175]; acrolein [PMID 32699268]; acrylamide [PMID 32763439]; alpha-pinene [PMID 32699268]; aristolochic acid A [PMID 33212167]; benzo[a]pyrene [PMID 20106945, 21632981, 21714911, 22316170, 26001963, 26238291 and 1 more]; benzo[a]pyrene diol epoxide I [PMID 20018196]; benzo[e]pyrene [PMID 30157460]; butanal [PMID 26079696]; caffeine [PMID 35688186]; cisplatin [PMID 27392435]; cobalt dichloride [PMID 19376846]; coumarin [PMID 35688186]; cyclosporin A [PMID 25562108]; dorsomorphin [PMID 27188386]; doxorubicin [PMID 29803840]; entinostat [PMID 26272509, 27188386]; hydralazine [PMID 17183730]; ivermectin [PMID 32959892]; menadione [PMID 20044591].
PPP1R9A is affected by methapyrilene [PMID 30157460]; methylmercury chloride [PMID 28001369]; nickel atom [PMID 24768652, 25583101]; ozone [PMID 32699268]; paclitaxel [PMID 15000894]; panobinostat [PMID 26272509, 27188386]; phenylmercury acetate [PMID 26272509, 27188386]; potassium chromate [PMID 22714537]; quercetin [PMID 21632981]; sodium arsenite [PMID 22714537, 28589171]; temozolomide [PMID 31758290]; testosterone enanthate [PMID 17440010]; trichostatin A [PMID 24935251, 26272509, 27188386]; valproic acid [PMID 17183730, 23179753, 24383497, 24935251, 25979313, 26272509 and 4 more]; volatile organic compound [PMID 32699268].